Automatic matches of the figure's words to Homo sapiens gene names (unchecked): BCR, LYN, CD79A, CD79B, CD19, SYK, BTK, PLCG2

Caption: BCR signaling pathway. Upon antigenic stimulation, BCR undergoes accumulation to recruit CD79α/β combined with LYN kinase on lipid rafts, and subsequently recruits and phosphorylates SYK kinase, followed by ITAMs.The activated ITAMs induce activation of the downstream BTK and phosphoinositide 3-kinase (PI3K). BTK, as a key effector of PI3K, then activates the downstream PLCγ2, further amplifying the BCR signals. Further downstream responses include calcium (Ca2+) mobilization as well as activation of protein kinase C (PKC) and the MAPK/ERK and NF-κB pathways, contributing to the survival and proliferation of B cells. Aberrant activation of the BCR signaling pathway supports the development of malignant neoplastic cells and the ways in which cBTKis and some non-covalent BTK inhibitors inhibit BCR signaling are also shown
Paper: Next-generation Bruton tyrosine kinase inhibitors and degraders in the treatment of B-cell malignancies: advances and challenges. Yao Wang, et al. Ann Hematol. 2025 Jul 28;104(8). PMC12432053, F1
Pathway figure: BCR signaling pathway
